Organism: Idiomarina loihiensis (strain ATCC BAA-735 / DSM 15497 / L2-TR)

Sub-pathway: pyridoxine 5'-phosphate from D-erythrose 4-phosphate
Step 1 of 5: D-erythrose-4-phosphate dehydrogenase, gene epd (IL2213), UniProt Q5QVL6, EC 1.2.1.72
  D-erythrose 4-phosphate + NAD(+) + H2O = 4-phospho-D-erythronate + NADH + 2 H(+) [RHEA:12056]
  Location: Cytoplasm
  Evidence for the pathway: by sequence model
Step 2 of 5: Erythronate-4-phosphate dehydrogenase, gene pdxB (IL1020), UniProt Q5QUE2, EC 1.1.1.290
  4-phospho-D-erythronate + NAD(+) = (R)-3-hydroxy-2-oxo-4-phosphooxybutanoate + NADH + H(+) [RHEA:18829]
  Location: Cytoplasm
  Function: Catalyzes the oxidation of erythronate-4-phosphate to 3-hydroxy-2-oxo-4-phosphonooxybutanoate.
  Evidence for the pathway: by sequence model
Step 3 of 5: Phosphoserine aminotransferase, gene serC (IL1359), UniProt Q5QZ48, EC 2.6.1.52
  O-phospho-L-serine + 2-oxoglutarate = 3-phosphooxypyruvate + L-glutamate [RHEA:14329]
  4-(phosphooxy)-L-threonine + 2-oxoglutarate = (R)-3-hydroxy-2-oxo-4-phosphooxybutanoate + L-glutamate [RHEA:16573]
  Cofactors: pyridoxal 5'-phosphate
  Location: Cytoplasm
  Evidence for the pathway: by sequence model
Step 5 of 5: Pyridoxine 5'-phosphate synthase, gene pdxJ (IL0807), UniProt Q5R109, EC 2.6.99.2
  3-amino-2-oxopropyl phosphate + 1-deoxy-D-xylulose 5-phosphate = pyridoxine 5'-phosphate + phosphate + 2 H2O + H(+) [RHEA:15265]
  Location: Cytoplasm
  Function: Catalyzes the complicated ring closure reaction between the two acyclic compounds 1-deoxy-D-xylulose-5-phosphate (DXP) and 3-amino-2-oxopropyl phosphate (1-amino-acetone-3-phosphate or AAP) to form pyridoxine 5'-phosphate (PNP) and inorganic phosphate.
  Evidence for the pathway: by sequence model

Pathway: pyridoxine 5'-phosphate biosynthesis (cofactor biosynthesis) in Idiomarina loihiensis (strain ATCC BAA-735 / DSM 15497 / L2-TR).
